Possible Homo sapiens genes, matched automatically to the figure's text: BTK, PLCD4, PLCD3, PLCB1, PLCE1, PLCB2, PLCB3, PLCB4, PLCD1, PLCG1, PLCG2, PLCZ1, HRAS, KRAS, NRAS

Caption: Model for Btk-dependent TFII-I function. A fraction of TFII-I is constitutively associated with Btk in the cytoplasm of wild-type resting B cells. Upon signaling through the Ig receptor, Btk is activated (Btk#), leading to tyrosine phosphorylation of TFII-I either directly or indirectly. While Btk# may localize to the plasma membrane to bind phospholipids, trigger calcium signaling, and activate diacyl glycerol (DAG), tyrosine-phosphorylated TFII-I is released from Btk# and translocates to the nucleus, where it is serine phosphorylated, perhaps through a Ras-dependent pathway. Although tyrosine phosphorylation of TFII-I may not be necessary for its nuclear import, it may be required for its maximal transcriptional activity. In xid B cells, TFII-I may not be constitutively associated with Btk and thus, increased amounts are in the nucleus.
Paper: Regulation of Nuclear Localization and Transcriptional Activity of TFII-I by Bruton’s Tyrosine Kinase. Carl D. Novina, et al. Mol Cell Biol. 1999 Jul;19(7):5014-5024. PMC84330, F8
Pathway figure: Btk-dependent TFII-I function
